One subsystem of iSSON_1240, a genome-scale metabolic model of Shigella sonnei Ss046: 8 reactions and 13 genes.

1. Allantoinase, EC 3.5.2.5
   Allantoin + H2O => Allantoate + H+  (cytosol)
   Genes: allB

2. NADH:flavorubredoxin oxidoreductase, EC 1.7.1.14
   H+ + NADH + 2 Nitric oxide => H2O + Nitrous oxide + NAD+  (cytosol)
   Genes: SSON_2854 and ygbD

3. Nitrate reductase (Ubiquinol-8)
   Nitrate [periplasm] + Ubiquinol-8 [cytosol] => H2O [periplasm] + Nitrite [periplasm] + Ubiquinone-8 [cytosol]
   Genes: (napB and napA) and napC and napG and napH

4. Nitrite Reductase (Ubiquinole-8, periplasm)
   2 H+ [periplasm] + Nitrite [periplasm] + 3 Ubiquinol-8 [cytosol] => 2 H2O [periplasm] + Ammonium [periplasm] + 3 Ubiquinone-8 [cytosol]
   Genes: nrfA and nrfB and nrfC and nrfD

5. Nitrite Reductase (Menaquinole-8, periplasm)
   2 H+ [periplasm] + 3 Menaquinol 8 [cytosol] + Nitrite [periplasm] => 2 H2O [periplasm] + 3 Menaquinone 8 [cytosol] + Ammonium [periplasm]
   Genes: nrfA and nrfB and nrfC and nrfD

6. Nitrate reductase (Menaquinol-8) (periplasm), EC 1.7.99.4
   Menaquinol 8 [cytosol] + Nitrate [periplasm] => H2O [periplasm] + Menaquinone 8 [cytosol] + Nitrite [periplasm]
   Genes: (napB and napA) and napC

7. Nitric oxide dioxygenase, EC 1.14.12.17
   NADH + 2 Nitric oxide + 2 O2 => H+ + NAD+ + 2 Nitrate  (cytosol)
   Genes: hmpA

8. Nitric oxide dioxygenase, EC 1.14.12.17
   NADPH + 2 Nitric oxide + 2 O2 => H+ + NADP+ + 2 Nitrate  (cytosol)
   Genes: hmpA

Genes: allB, nrfA, nrfB, nrfC, nrfD, SSON_2854, ygbD, napB, napA, napC, napG, napH, hmpA

Subsystem: Nitrogen Metabolism